Candidate Homo sapiens genes, from OCR of the figure and alias matching: CD40, TRAF1, TRAF3, TRAF6, BAX, BID

Caption: Mechanisms of crosstalk of intrinsic and extrinsic apoptotic signalling pathways in CD40-mediated cancer cell death. Schematic diagram of the mechanisms underpinning mCD40L-mediated colorectal cancer cell apoptosis via crosstalk of intrinsic and TRAIL-associated extrinsic apoptotic signalling. CD40 ligation triggers induction of TRAF3 and activation of NADPH oxidase (NOX) with phosphorylation of the catalytic subunit p40phox. Generation of ROS mediates inactivation of Trx-1 and permits ASK1 activation, subsequent MKK4 phosphorylation, thus leading to phosphorylation of p38 which functionally precedes JNK phosphorylation. This signalling axis then diverges into two pro-apoptotic pathways. The first pathway utilises p38/JNK-mediated induction of ROS-mediated, cyto c/caspase-9-associated, Bak/Bax-engaging mitochondrial apoptosis (the pathway previously detected in other carcinoma cell types). The second pathway triggered by p38/JNK signalling involves rapid induction of intracellular TRAIL (and receptor DR5—not depicted), which causes caspase-10 (but not caspase-8)-dependent apoptosis and is followed by rapid Bid cleavage (tBid induction) thus mediating additional links with mitochondrial apoptosis. Functional experiments suggest that CD40-mediated death is partially dependent on the TRAIL/caspase-10/tBid pathway, thus this pathway crosstalk appears to amplify and accelerate apoptosis in colorectal carcinoma cells in comparison to other tumour cell types (e.g., bladder and renal cancer cells) where no such crosstalk with extrinsic (death receptor) apoptosis has been observed.
Paper: TRAF3/p38-JNK Signalling Crosstalk with Intracellular-TRAIL/Caspase-10-Induced Apoptosis Accelerates ROS-Driven Cancer Cell-Specific Death by CD40. Khalidah Ibraheem, et al. Cells. 2022 Oct;11(20):3274. PMC9600997, F8
Pathway figure: TRAF3/p38-JNK Signalling Crosstalk with Intracellular-TRAIL/Caspase-10-Induced Apoptosis Accelerates ROS-Driven Cancer Cell-Specific Death by CD40
